Reaction: ATP + Guanine arabinoside <-> ADP + 9-beta-D-Arabinofuranosylguanosine 5'-monophosphate (SABIO-RK)

Bos taurus: deoxyguanosine kinase (EC 2.7.1.113), DGUOK (Q2KIN2). Source: Substrate specificity of mitochondrial 2'-deoxyguanosine kinase. Efficient phosphorylation of 2-chlorodeoxyadenosine (PMID 7901204).
  - ATP + Guanine arabinoside => 9-beta-D-Arabinofuranosylguanosine 5'-monophosphate + ADP; tissue brain; pH 8, 37 °C; Km(Guanine arabinoside) 8e-06 M, Vmax/Km(Guanine arabinoside) 0.005467 l g^-1 s^-1, Vmax 4.383e-08 mol s^-1 g^-1, concentration(ATP) 0.005 M